isoflavone 3'-hydroxylase
KEGG ortholog K22932
Symbol: CYP81E9
EC: 1.14.14.88

Reactions catalysed:
* Formononetin + [Reduced NADPH---hemoprotein reductase] + Oxygen <=> Calycosin + [Oxidized NADPH---hemoprotein reductase] + H2O (R03006)
* Biochanin A + [Reduced NADPH---hemoprotein reductase] + Oxygen <=> Pratensein + [Oxidized NADPH---hemoprotein reductase] + H2O (R07776)

Pathways:
* Isoflavonoid biosynthesis (map00943)
* Biosynthesis of secondary metabolites (map01110)

Functional classification:
* KEGG Orthology (KO) > Brite Hierarchies > Protein families: metabolism > Cytochrome P450
* Enzymes > 1. Oxidoreductases > 1.14  Acting on paired donors, with incorporation or reduction of molecular oxygen > 1.14.14  With reduced flavin or flavoprotein as one donor, and incorporation of one atom of oxygen into the other donor > 1.14.14.88  isoflavone 3'-hydroxylase
* Cytochrome P450 > Cytochrome P450, plant type > CYP81 family

Cross-references:
* GO: 0048000

References:
* Liu CJ et al. Regiospecific hydroxylation of isoflavones by cytochrome p450 81E enzymes from Medicago truncatula. Plant J 36:471-84 (2003) PMID:14617078 [CYP81E9]
